Equation: D-ribulose = D-xylulose
Participants:
- D-ribulose: CHEBI:17173; formula C5H10O5, charge 0; SMILES O=C(CO)[C@H](O)[C@H](O)CO
- D-xylulose: CHEBI:17140; formula C5H10O5, charge 0; SMILES O=C(CO)[C@@H](O)[C@H](O)CO
Reaction SMILES (left to right): O=C(CO)[C@H](O)[C@H](O)CO>>O=C(CO)[C@@H](O)[C@H](O)CO
Status: approved, chemically balanced.

Enzymes curated in Swiss-Prot (5 proteins, 5 organisms):
- Arthrobacter globiformis: DAE (A0A1L7NQ96; experimental; PMID:30279320)
- Cereibacter sphaeroides (Rhodobacter sphaeroides): (C1KKR1; experimental; PMID:19205890)
- Methylomonas sp. (strain DH-1): AYM39_05640 (A0A172U6X0; experimental; PMID:33838083)
- Pseudomonas cichorii: (O50580; experimental)
- Thermotoga maritima (strain ATCC 43589 / DSM 3109 / JCM 10099 / NBRC 100826 / MSB8): iolO (Q9WYP7; experimental; PMID:28258150)

Literature: PMID:30279320, PMID:23470755, PMID:19205890

Enzyme classification: EC 5.1.3.31, D-tagatose 3-epimerase
Comment: Cited by: "Purification and characterization of D-tagatose 3-epimerase from Pseudomonas sp. ST-244." Itoh H., Okaya H., Khan A.R., Tajima S., Hayakawa S., Izumori K. Biosci. Biotechnol. Biochem. 58:2168-2171(1994)
Rhea entry RHEA:51544.
